A KEGG ortholog group

Functional classification
- KEGG Orthology (KO) > Brite Hierarchies > Protein families: genetic information processing > Membrane trafficking
- Membrane trafficking > Autophagy > Aggrephagy > Scaffold proteins

This ortholog is ectopic P granules protein 2.
KEGG ortholog K22263
Symbol: EPG2

Genes in model organisms
- Caenorhabditis elegans (nematode): epg-2

References
- Li S et al. Arginine methylation modulates autophagic degradation of PGL granules in C. elegans. Mol Cell 52:421-33 (2013) doi:10.1016/j.molcel.2013.09.014
